Left side:
- 6alpha-hydroxy-28-nortyphasterol [6α-hydroxy-28-nortyphasterol]: CHEBI:188993; formula C27H48O4, charge 0; SMILES CC(C)C[C@@H](O)[C@H](O)[C@@H](C)[C@H]1CC[C@H]2[C@@H]3C[C@H](O)[C@H]4C[C@H](O)CC[C@]4(C)[C@H]3CC[C@]12C
- reduced [NADPH--hemoprotein reductase]: GENERIC:11964; reactive part FMNH2 (CHEBI:57618)
- O2 [dioxygen]: CHEBI:15379; formula O2, charge 0; SMILES O=O
Right side:
- 28-nortyphasterol: CHEBI:188994; formula C27H46O4, charge 0; SMILES CC(C)C[C@@H](O)[C@H](O)[C@@H](C)[C@H]1CC[C@H]2[C@@H]3CC(=O)[C@H]4C[C@H](O)CC[C@]4(C)[C@H]3CC[C@]12C
- oxidized [NADPH--hemoprotein reductase]: GENERIC:11965; reactive part FMN (CHEBI:58210)
- H(+) [hydron]: CHEBI:15378; formula H, charge 1; SMILES [H+]
- 2 x H2O [water]: CHEBI:15377; formula H2O, charge 0; SMILES O
Reaction SMILES (left to right): [H][C@@]12C[C@H](O)[C@@]3([H])C[C@H](O)CC[C@]3(C)[C@@]1([H])CC[C@@]1(C)[C@@]2([H])CC[C@]1([H])[C@H](C)[C@@H](O)[C@H](O)CC(C)C.CC1=C(C)C=C2C(=C1)NC1=C(NC(=O)NC1=O)N2C[C@H](O)[C@H](O)[C@H](O)COP(=O)([O-])[O-].O=O>>[H][C@@]12CC(=O)[C@@]3([H])C[C@H](O)CC[C@]3(C)[C@@]1([H])CC[C@@]1(C)[C@@]2([H])CC[C@]1([H])[C@H](C)[C@@H](O)[C@H](O)CC(C)C.CC1=C(C)C=C2C(=C1)/N=C1/C(=O)[N-]C(=O)N=C1N2C[C@H](O)[C@H](O)[C@H](O)COP(=O)([O-])[O-].[H]O[H].[H]O[H].[H+]
Status: approved, chemically balanced.

Enzymes curated in Swiss-Prot (1 proteins, 1 organisms):
- Arabidopsis thaliana (Mouse-ear cress): CYP85A2, Cytochrome P450 85A2 (Q940V4; physiological direction left-to-right; experimental; PMID:11402205)

Literature: PMID:22170941

These participants make up RHEA:70143: 6alpha-hydroxy-28-nortyphasterol + reduced [NADPH--hemoprotein reductase] + O2 = 28-nortyphasterol + oxidized [NADPH--hemoprotein reductase] + 2 H2O + H(+)
Comment: RHEA:70143 part of RHEA:70135
